MNXR143595: D-sedoheptulose-7-phosphate:thiamin diphosphate glycolaldehydetransferase

Reaction: alpha,beta-Dihydroxyethyl-TPP + alpha-D-ribofuranose 5-phosphate = 5 H(+) + thiamine diphosphate + D-sedoheptulose 7-phosphate
Mass and charge balanced.
Compounds:
- alpha,beta-Dihydroxyethyl-TPP (MNXM1108350; keggC:C13378), C14H23N4O9P2S, charge 1, SMILES CC1=NC(N)=C(C[N+]2=C(C(O)CO)SC(CCOP(=O)(O)OP(=O)(O)O)=C2C)C=N1
- alpha-D-ribofuranose 5-phosphate (MNXM1363910; chebi:18189), C5H11O8P, charge 0, SMILES O=P(O)(O)OC[C@H]1O[C@H](O)[C@H](O)[C@@H]1O
- H(+) (MNXM1; mnx:PROTON), H, charge 1, SMILES [H+]
- thiamine diphosphate (MNXM256; chebi:58937), C12H16N4O7P2S, charge -2, SMILES CC1=NC(N)=C(C[N+]2=CSC(CCOP(=O)([O-])OP(=O)([O-])[O-])=C2C)C=N1
- D-sedoheptulose 7-phosphate (MNXM733314; chebi:57483), C7H13O10P, charge -2, SMILES O=C(CO)[C@@H](O)[C@H](O)[C@H](O)[C@H](O)COP(=O)([O-])[O-]
EC numbers: 2.2.1.1 (transketolase)

The same reaction in each source database:
- KEGG R06863 (D-sedoheptulose-7-phosphate:thiamin diphosphate glycolaldehydetransferase): Sedoheptulose 7-phosphate + Thiamin diphosphate <=> alpha,beta-Dihydroxyethyl-TPP + D-Ribose 5-phosphate
- ModelSEED rxn04678 (D-Sedoheptulose-7-phosphate:thiamin diphosphate glycolaldehydetransferase; D-Sedoheptulose-7-phosphate:thiamin diphosphate; D-sedoheptulose-7-phosphate:thiamin diphosphate glycolaldehydetransferase; R06863): TPP + Sedoheptulose7-phosphate = ribose-5-phosphate + 2-(1,2-Dihydroxyethyl)-TPP
- ModelSEED rxn15640 (D-Sedoheptulose-7-phosphate:thiamin diphosphate glycolaldehydetransferase; R06863): TPP + Sedoheptulose7-phosphate = 2-(1,2-Dihydroxyethyl)-TPP + alpha-D-Ribose 5-phosphate
